Class: catalytic receptor

Ligands:
- Approved drug: imiquimod (agonist, non-selective; pEC50 4.9; human; PMID 29152046)
- Approved drug: hydroxychloroquine (antagonist; pIC50 5.6; human; PMID 24342772)
- 852A (agonist; pEC50 5.6; human; PMID 23265901)
- 852A (agonist; pEC50 5.2; mouse; PMID 23265901)
- GSK2245035 (agonist, selective; human; PMID 26861551)
- compound 27 [WO2019226977A1] (agonist; pEC50 3.4; human)
- loxoribine (agonist, non-selective; human; PMID 14579267)
- resiquimod (agonist, non-selective; pEC50 5.9; human; PMID 11812998, 12032557, 29152046)
- compound 10a [PMID: 31283223] (antagonist; pIC50 5.1; human; PMID 31283223)
- compound 41 [PMID: 42484069] (antagonist; pIC50 8.1; human; PMID 42484069)
- enpatoran (antagonist; pIC50 6.0; human)

Target: TLR7
Family: Toll-like receptor family
Genes: human TLR7; mouse Tlr7; rat Tlr7